neuregulin 3
KEGG ortholog K05457
Symbol: NRG3

Pathways:
ErbB signaling pathway (map04012)
Amyotrophic lateral sclerosis (map05014)

Functional classification:
KEGG Orthology (KO) > Brite Hierarchies > Protein families: signaling and cellular processes > Cytokines and neuropeptides
Cytokines and neuropeptides > Cytokines > Growth factors (RTK binding)

Genes in model organisms:
Homo sapiens (human): NRG3
Mus musculus (house mouse): Nrg3
Rattus norvegicus (rat): Nrg3
Danio rerio (zebrafish): nrg3a, nrg3b

References:
Zhang D et al. Neuregulin-3 (NRG3): a novel neural tissue-enriched protein that binds and activates ErbB4. Proc Natl Acad Sci U S A 94:9562-7 (1997) PMID:9275162
Falls DL. Neuregulins: functions, forms, and signaling strategies. Exp Cell Res 284:14-30 (2003) doi:10.1016/S0014-4827(02)00102-7
